Urokinase-type plasminogen activator (uPA) and uPAR-mediated signaling

Organism: Homo sapiens
Source: NCI-Nature Pathway Interaction Database upa_upar_pathway

Outcomes:
- chemotaxis: positive regulators: uPAR-DII-DIII/fMLP receptors
- cell adhesion: positive regulators: uPA/uPAR/alpha5/beta1 Integrin/Fibronectin {active}
- cell adhesion: positive regulators: uPA/uPAR/Vitronectin {active}
- cell adhesion: positive regulators: uPA/uPAR/alpha3/beta1 Integrin/Vitronectin {active}
- cell adhesion: positive regulators: uPA/uPAR (dimer)/Vitronectin {active}
- cell adhesion: positive regulators: uPA/uPAR/alphaM/beta2 Integrin/Fibrinogen {active}
- cell adhesion: positive regulators: pro-uPA/uPAR/Vitronectin {active}
- cell adhesion: positive regulators: uPAR/alphaM/beta2 Integrin/Fibrinogen {active}
- cell proliferation: positive regulators: uPA/uPAR/alphav/beta3 Integrin/Vitronectin/CK2/Nucleolin {active}
- cell migration: positive regulators: pro-uPA/uPAR/alphav/beta3 Integrin/Vitronectin {active}
- cell migration: positive regulators: RAC1/GTP {active, form 1}
- cell migration: positive regulators: uPA/uPAR/alpha5/beta1 Integrin/Fibronectin {active}
- cell migration: positive regulators: uPA/alphav/beta3 Integrin {active}
- cell migration: positive regulators: uPA/uPAR/alphav/beta5 Integrin/Vitronectin {active}

Steps (the source gives no order; links and order are inferred where one step's product is used by another):

1. Complex assembly
Reaction: pro-uPA (PLAU) {inactive} [extracellular region] + alphaM/beta2 Integrin {active} [integral to membrane] -> pro-uPA/alphaM/beta2 Integrin {active} [integral to membrane]
Where:
  alphaM/beta2 Integrin {active} = complex of alphaM Integrin (ITGAM), beta2 Integrin (ITGB2)
  pro-uPA/alphaM/beta2 Integrin {active} = complex of alphaM Integrin (ITGAM), beta2 Integrin (ITGB2), pro-uPA (PLAU) {active}
PMID: 14769799
Next: step 2

2. Complex assembly
Reaction: Plasminogen (PLG) -> Plasmin {active}
Enzyme or catalyst: pro-uPA/alphaM/beta2 Integrin {active} [integral to membrane]
Where:
  Plasmin {active} = complex of Plasmin light chain B (PLG), Plasmin heavy chain A (PLG)
PMID: 14769799
Next: step 53, step 6, step 7, step 8, step 5, step 9, step 10

3. Complex assembly
Reaction: Plasminogen (PLG) -> Plasmin {active}
Enzyme or catalyst: uPA/uPAR {active, form 1} [plasma membrane]
Where:
  uPA/uPAR {active, form 1} = complex of uPA (PLAU), uPAR (PLAUR)
PMID: 1829461, 3813534, 2521625, 8662951
Next: step 53, step 6, step 7, step 8, step 5, step 9, step 10

4. Complex assembly
Reaction: Plasminogen (PLG) -> Plasmin {active}
Enzyme or catalyst: uPA/uPAR {active, form 1} [plasma membrane]
PMID: 7721938, 6891264, 4263615, 10605712, 8662951
Next: step 53, step 6, step 7, step 8, step 5, step 9, step 10

5.
Reaction: pro-uPA/uPAR {active} [integral to membrane] -> uPA/uPAR {active, form 2} [plasma membrane]
Enzyme or catalyst: Plasmin {active}
Where:
  pro-uPA/uPAR {active} = complex of pro-uPA (PLAU), uPAR (PLAUR)
  uPA/uPAR {active, form 2} = complex of uPA chain B (PLAU), uPA long chain A (PLAU), uPAR (PLAUR)
PMID: 6749491, 6754569, 3023326, 1829461, 6891264, 2521625
Next: step 30, step 36, step 38, step 44, step 26, step 32, step 40, step 13, step 34, step 42, step 14

6.
Reaction: pro-MMP9 {inactive} -> MMP9 {active}
Takes place in: extracellular region
Enzyme or catalyst: Plasmin {active}
PMID: 9398846

7.
Reaction: pro-TGFB1 -> TGFB1 {active}
Takes place in: extracellular region
Enzyme or catalyst: Plasmin {active}
PMID: 16554301, 8126064, 2139036

8.
Reaction: pro-MMP13 {inactive} -> MMP13 {active}
Takes place in: extracellular region
Enzyme or catalyst: Plasmin {active}
PMID: 9398846

9.
Reaction: pro-MMP3 {inactive} -> MMP3 {active}
Takes place in: extracellular region
Enzyme or catalyst: Plasmin {active}
PMID: 9398846

10.
Reaction: pro-MMP12 {inactive} -> MMP12 {active}
Takes place in: extracellular region
Enzyme or catalyst: Plasmin {active}
PMID: 9398846

11. Transport
Reaction: uPAR (PLAUR) [early endosome] -> uPAR (PLAUR) [plasma membrane]
PMID: 9184208, 12615913, 19008962
Next: step 53, step 54, step 49, step 55, step 12, step 56, step 57, step 45, step 51, step 58, step 59

12. Complex assembly
Reaction: uPAR (PLAUR) [plasma membrane] + uPA {active} [extracellular region] -> uPA/uPAR {active, form 2} [plasma membrane]
Where:
  uPA {active} = complex of uPA chain B (PLAU), uPA long chain A (PLAU)
PMID: 2830824, 16456079, 7721938, 3023326, 16979660, 1846368
Next: step 30, step 36, step 38, step 44, step 26, step 32, step 40, step 13, step 34, step 42, step 14

13. Complex assembly
Reaction: uPA/uPAR {active, form 2} [plasma membrane] + alphav/beta3 Integrin {active} [integral to membrane] -> uPA/uPAR/alphav/beta3 Integrin {active} [integral to membrane]
Where:
  alphav/beta3 Integrin {active} = complex of beta3 Integrin (ITGB3), alphaV Integrin (ITGAV)
  uPA/uPAR/alphav/beta3 Integrin {active} = complex of uPA chain B (PLAU), beta3 Integrin (ITGB3), uPA long chain A (PLAU), alphaV Integrin (ITGAV), uPAR (PLAUR)
PMID: 17344041, 15863511, 12615913, 11051458, 19037107, 18084301
Next: step 17

14. Complex assembly
Reaction: alphav/beta5 Integrin {active} [integral to membrane] + uPA/uPAR {active, form 2} [plasma membrane] -> uPA/uPAR/alphav/beta5 Integrin {active} [integral to membrane]
Where:
  alphav/beta5 Integrin {active} = complex of beta5 Integrin (ITGB5), alphaV Integrin (ITGAV)
  uPA/uPAR/alphav/beta5 Integrin {active} = complex of uPA chain B (PLAU), beta5 Integrin (ITGB5), uPA long chain A (PLAU), alphaV Integrin (ITGAV), uPAR (PLAUR)
PMID: 16882693
Next: step 15

15. Complex assembly
Reaction: Vitronectin (VTN) [extracellular region] + uPA/uPAR/alphav/beta5 Integrin {active} [integral to membrane] -> uPA/uPAR/alphav/beta5 Integrin/Vitronectin {active} [integral to membrane]
Where:
  uPA/uPAR/alphav/beta5 Integrin/Vitronectin {active} = complex of uPA chain B (PLAU), Vitronectin (VTN), uPA long chain A (PLAU), alphav/beta5 Integrin (ITGB5), uPAR (PLAUR)
PMID: 10537314, 12615913, 11051458, 8910604, 16882693
Next: step 16, cell migration

16.
Reaction: uPA/uPAR/alphav/beta5 Integrin/Vitronectin {active} [integral to membrane] + PAI-1 (SERPINE1) -> Vitronectin (VTN) [extracellular region] + uPA/uPAR/alphav/beta5 Integrin/PAI-1 {inactive} [integral to membrane]
Where:
  uPA/uPAR/alphav/beta5 Integrin/PAI-1 {inactive} = complex of uPA chain B (PLAU), beta5 Integrin (ITGB5), uPA long chain A (PLAU), PAI-1 (SERPINE1), alphaV Integrin (ITGAV), uPAR (PLAUR)
PMID: 12615913
Next: step 31, step 26, step 15, step 61, step 17, step 47, step 29, step 48

17. Complex assembly
Reaction: Vitronectin (VTN) [extracellular region] + uPA/uPAR/alphav/beta3 Integrin {active} [integral to membrane] -> uPA/uPAR/alphav/beta3 Integrin/Vitronectin {active} [integral to membrane]
Where:
  uPA/uPAR/alphav/beta3 Integrin/Vitronectin {active} = complex of uPA chain B (PLAU), Vitronectin (VTN), uPA long chain A (PLAU), beta3 Integrin (ITGB3), alphaV Integrin (ITGAV), uPAR (PLAUR)
PMID: 17344041, 15863511, 12615913, 11051458, 18084301
Next: step 18, step 19, step 25

18.
Reaction: PAI-1 (SERPINE1) + uPA/uPAR/alphav/beta3 Integrin/Vitronectin {active} [integral to membrane] -> Vitronectin (VTN) [extracellular region] + uPA/uPAR/alphav/beta3 Integrin/PAI-1 {inactive} [integral to membrane]
Where:
  uPA/uPAR/alphav/beta3 Integrin/PAI-1 {inactive} = complex of uPA chain B (PLAU), uPA long chain A (PLAU), beta3 Integrin (ITGB3), PAI-1 (SERPINE1), alphaV Integrin (ITGAV), uPAR (PLAUR)
PMID: 12615913
Next: step 31, step 26, step 15, step 61, step 17, step 28, step 47, step 48

19.
Reaction: Src -> Src {active, O4'-phospho-L-tyrosine at 419}
Enzyme or catalyst: uPA/uPAR/alphav/beta3 Integrin/Vitronectin {active} [integral to membrane]
PMID: 18725541, 18062965, 11257116, 10397732
Next: step 23, step 20

20.
Reaction: p130 CAS (BCAR1) -> p130 CAS (BCAR1) {active, O4'-phospho-L-tyrosine}
Enzyme or catalyst: Src {active, O4'-phospho-L-tyrosine at 419}
PMID: 18725541, 11257116
Next: step 21

21. Complex assembly
Reaction: p130 CAS (BCAR1) {active, O4'-phospho-L-tyrosine} + CRK/DOCK1 -> p130 CAS/CRK/DOCK1 {active}
Where:
  CRK/DOCK1 = complex of DOCK1, Crk
  p130 CAS/CRK/DOCK1 {active} = complex of p130 CAS (BCAR1) {O4'-phospho-L-tyrosine}, Crk, DOCK1 {active}
PMID: 18725541
Next: step 22

22.
Reaction: RAC1/GDP {inactive, form 1} + GTP -> GDP + RAC1/GTP {active, form 1}
Enzyme or catalyst: p130 CAS/CRK/DOCK1 {active}
Where:
  RAC1/GDP {inactive, form 1} = complex of Rac1, GDP
  RAC1/GTP {active, form 1} = complex of Rac1, GTP
PMID: 18725541, 11257116, 17363898, 18084301
Next: chemotaxis, cell migration, cell adhesion

23.
Reaction: EGFR/EGFR -> EGFR (dimer) {active}
Takes place in: integral to membrane
Enzyme or catalyst: Src {active, O4'-phospho-L-tyrosine at 419}
Where:
  EGFR/EGFR = complex of 2 EGFR
  EGFR (dimer) {active} = complex of 2 EGFR {O4'-phospho-L-tyrosine at 845}
PMID: 17043637
Next: step 24

24. Complex assembly
Inputs: EGFR (dimer) {active}
Takes place in: integral to membrane
PMID: 17043637, 12124174, 19001498

25. Complex assembly
Reaction: CK2 + Nucleolin + uPA/uPAR/alphav/beta3 Integrin/Vitronectin {active} [integral to membrane] -> uPA/uPAR/alphav/beta3 Integrin/Vitronectin/CK2/Nucleolin {active} [integral to membrane]
Where:
  uPA/uPAR/alphav/beta3 Integrin/Vitronectin/CK2/Nucleolin {active} = complex of uPA chain B (PLAU), Vitronectin (VTN), beta3 Integrin (ITGB3), uPA long chain A (PLAU), alphaV Integrin (ITGAV), Nucleolin {phosphorylated residue}, uPAR (PLAUR), CK2 {active}
PMID: 11756447, 10607589
Next: cell proliferation

26. Complex assembly
Reaction: Vitronectin (VTN) [extracellular region] + uPA/uPAR {active, form 2} [plasma membrane] -> uPA/uPAR/Vitronectin {active} [plasma membrane]
Where:
  uPA/uPAR/Vitronectin {active} = complex of uPA chain B (PLAU), Vitronectin (VTN), uPA long chain A (PLAU), uPAR (PLAUR)
PMID: 17548516, 17355965, 9450554, 12761227, 8612711, 7528215
Next: step 27, cell adhesion

27. Complex assembly
Reaction: PAI-1 (SERPINE1) + uPA/uPAR/Vitronectin {active} [plasma membrane] -> PAI/Vitronectin + uPA/uPAR {inactive} [plasma membrane]
Where:
  PAI/Vitronectin = complex of Vitronectin (VTN), PAI (SERPINE1)
  uPA/uPAR {inactive} = complex of uPA chain B (PLAU), uPA long chain A (PLAU), uPAR (PLAUR)
PMID: 8830783

28. Complex assembly
Reaction: uPA/uPAR/alphav/beta3 Integrin/PAI-1 {inactive} [integral to membrane] -> alphav/beta3 Integrin [early endosome] + uPA/PAI-1 {inactive} [early endosome] + uPAR (PLAUR) [early endosome]
Enzyme or catalyst: LRP1
Where:
  alphav/beta3 Integrin = complex of beta3 Integrin (ITGB3), alphaV Integrin (ITGAV)
  uPA/PAI-1 {inactive} = complex of uPA chain B (PLAU), uPA long chain A (PLAU), PAI-1 (SERPINE1)
PMID: 12615913

29. Complex assembly
Reaction: uPA/uPAR/alphav/beta5 Integrin/PAI-1 {inactive} [integral to membrane] -> alphav/beta5 Integrin {inactive} [early endosome] + uPA/PAI-1 {inactive} [early endosome] + uPAR (PLAUR) [early endosome]
Enzyme or catalyst: LRP1
Where:
  alphav/beta5 Integrin {inactive} = complex of beta5 Integrin (ITGB5), alphaV Integrin (ITGAV)
PMID: 12615913

30. Complex assembly
Reaction: uPA/uPAR {active, form 2} [plasma membrane] + alpha3/beta1 Integrin {active} [integral to membrane] -> uPA/uPAR/alpha3/beta1 Integrin {active} [integral to membrane]
Where:
  alpha3/beta1 Integrin {active} = complex of beta1 integrin (ITGB1), alpha3 Integrin (ITGA3)
  uPA/uPAR/alpha3/beta1 Integrin {active} = complex of beta1 integrin (ITGB1), uPA chain B (PLAU), uPA long chain A (PLAU), uPAR (PLAUR), alpha3 Integrin (ITGA3)
PMID: 11598185, 16267271, 8703217
Next: step 31

31. Complex assembly
Reaction: Vitronectin (VTN) [extracellular region] + uPA/uPAR/alpha3/beta1 Integrin {active} [integral to membrane] -> uPA/uPAR/alpha3/beta1 Integrin/Vitronectin {active} [integral to membrane]
Where:
  uPA/uPAR/alpha3/beta1 Integrin/Vitronectin {active} = complex of beta1 integrin (ITGB1), uPA chain B (PLAU), Vitronectin (VTN), uPA long chain A (PLAU), uPAR (PLAUR), alpha3 Integrin (ITGA3)
PMID: 9135008, 11598185, 16267271, 8703217
Next: cell adhesion

32. Complex assembly
Reaction: uPA/uPAR {active, form 2} [plasma membrane] + alphaM/beta2 Integrin {active} [integral to membrane] -> uPA/uPAR/alphaM/beta2 Integrin {active} [integral to membrane]
Where:
  uPA/uPAR/alphaM/beta2 Integrin {active} = complex of uPA chain B (PLAU), uPA long chain A (PLAU), alphaM Integrin (ITGAM), beta2 Integrin (ITGB2), uPAR (PLAUR)
PMID: 12393547, 12665127, 7836767
Next: step 33

33. Complex assembly
Reaction: uPA/uPAR/alphaM/beta2 Integrin {active} [integral to membrane] + Fibrinogen -> uPA/uPAR/alphaM/beta2 Integrin/Fibrinogen {active} [integral to membrane]
Where:
  Fibrinogen = complex of 2 Fibrinogen beta chain (FGB), 2 Fibrinogen alpha chain (FGA), 2 Fibrinogen gamma chain (FGG)
  uPA/uPAR/alphaM/beta2 Integrin/Fibrinogen {active} = complex of uPA chain B (PLAU), 2 Fibrinogen beta chain (FGB), uPA long chain A (PLAU), 2 Fibrinogen gamma chain (FGG), alphaM Integrin (ITGAM), 2 Fibrinogen alpha chain (FGA), beta2 Integrin (ITGB2), uPAR (PLAUR)
PMID: 12665127
Next: cell adhesion

34. Complex assembly
Reaction: alpha5/beta1 Integrin {active} [integral to membrane] + uPA/uPAR {active, form 2} [plasma membrane] -> uPA/uPAR/alpha5/beta1 Integrin {active} [integral to membrane]
Where:
  alpha5/beta1 Integrin {active} = complex of beta1 integrin (ITGB1), alpha5 Integrin (ITGA5)
  uPA/uPAR/alpha5/beta1 Integrin {active} = complex of beta1 integrin (ITGB1), alpha5 Integrin (ITGA5), uPA chain B (PLAU), uPA long chain A (PLAU), uPAR (PLAUR)
PMID: 14602715, 17145753, 15684035, 8703217, 16547007
Next: step 35

35. Complex assembly
Reaction: Fibronectin + uPA/uPAR/alpha5/beta1 Integrin {active} [integral to membrane] -> uPA/uPAR/alpha5/beta1 Integrin/Fibronectin {active} [integral to membrane]
Where:
  Fibronectin = complex of 2 Fibronectin (FN1)
  uPA/uPAR/alpha5/beta1 Integrin/Fibronectin {active} = complex of beta1 integrin (ITGB1), alpha5 Integrin (ITGA5), uPA chain B (PLAU), uPA long chain A (PLAU), 2 Fibronectin (FN1), uPAR (PLAUR)
PMID: 10744708, 17145753, 15684035, 16547007
Next: cell migration, cell adhesion

36.
Reaction: latent PDGF-DD {inactive} -> PDGF-DD {active}
Takes place in: extracellular region
Enzyme or catalyst: uPA/uPAR {active, form 2} [plasma membrane]
Where:
  PDGF-DD {active} = complex of 2 PDGFD
PMID: 18997817
Next: step 37

37. Complex assembly
Inputs: PDGF-DD {active}
Takes place in: extracellular region
PMID: 18997817, 19497963

38.
Reaction: EGFR/EGFR {inactive} -> EGFR/EGFR {active}
Takes place in: integral to membrane
Enzyme or catalyst: uPA/uPAR {active, form 2} [plasma membrane] | alpha3/beta1 Integrin {active}
Where:
  EGFR/EGFR {inactive} = complex of 2 EGFR
  EGFR/EGFR {active} = complex of 2 EGFR
PMID: 16267271
Next: step 39

39. Complex assembly
Inputs: EGFR/EGFR {active}
Takes place in: integral to membrane

40. Complex assembly
Reaction: PAI-1 (SERPINE1) + uPA/uPAR {active, form 2} [plasma membrane] -> uPA/uPAR/PAI-1 {inactive, form 1} [plasma membrane]
Where:
  uPA/uPAR/PAI-1 {inactive, form 1} = complex of uPA chain B (PLAU), uPA long chain A (PLAU), PAI-1 (SERPINE1), uPAR (PLAUR)
PMID: 2544876, 2166055, 9184208, 18056417, 8307187, 1315748, 2157592
Next: step 41

41. Complex assembly
Reaction: uPA/uPAR/PAI-1 {inactive, form 1} [plasma membrane] -> uPA/PAI-1 {inactive} [early endosome] + uPAR (PLAUR) [early endosome]
Enzyme or catalyst: LRP1
PMID: 11359936, 2544876, 2166055, 9184208, 8307187, 1315748, 2157592

42. Complex assembly
Reaction: uPA/uPAR {active, form 2} [plasma membrane] + 2 PDGFRB [integral to membrane] -> uPA/uPAR/PDGFRB (dimer) {active} [plasma membrane]
Where:
  uPA/uPAR/PDGFRB (dimer) {active} = complex of uPA chain B (PLAU), uPA long chain A (PLAU), uPAR (PLAUR), PDGFRB (dimer) {active}
PMID: 15889147
Next: step 43

43. Complex assembly
Inputs: uPA/uPAR/PDGFRB (dimer) {active}
Takes place in: plasma membrane
PMID: 15889147

44. Complex assembly
Reaction: proHGF -> HGF {active}
Takes place in: extracellular region
Enzyme or catalyst: uPA/uPAR {active, form 2} [plasma membrane]
Where:
  HGF {active} = complex of HGF alpha, HGF beta
PMID: 7822285, 1334458, 11230736

45. Complex assembly
Reaction: uPAR (PLAUR) [plasma membrane] + pro-uPA (PLAU) {inactive} [extracellular region] -> pro-uPA/uPAR {active} [plasma membrane]
PMID: 2830824, 3023326
Next: step 46, step 48

46. Complex assembly
Reaction: alphav/beta3 Integrin {active} [integral to membrane] + pro-uPA/uPAR {active} [plasma membrane] -> pro-uPA/uPAR/alphav/beta3 Integrin {active} [integral to membrane]
Where:
  pro-uPA/uPAR/alphav/beta3 Integrin {active} = complex of pro-uPA (PLAU), beta3 Integrin (ITGB3), alphaV Integrin (ITGAV), uPAR (PLAUR)
PMID: 11360187
Next: step 47

47. Complex assembly
Reaction: Vitronectin (VTN) [extracellular region] + pro-uPA/uPAR/alphav/beta3 Integrin {active} [integral to membrane] -> pro-uPA/uPAR/alphav/beta3 Integrin/Vitronectin {active} [integral to membrane]
Where:
  pro-uPA/uPAR/alphav/beta3 Integrin/Vitronectin {active} = complex of pro-uPA (PLAU), Vitronectin (VTN), beta3 Integrin (ITGB3), alphaV Integrin (ITGAV), uPAR (PLAUR)
PMID: 11360187
Next: cell migration

48. Complex assembly
Reaction: Vitronectin (VTN) [extracellular region] + pro-uPA/uPAR {active} [plasma membrane] -> pro-uPA/uPAR/Vitronectin {active} [plasma membrane]
Where:
  pro-uPA/uPAR/Vitronectin {active} = complex of pro-uPA (PLAU), Vitronectin (VTN), uPAR (PLAUR)
PMID: 8695802, 10722842, 18056417, 7514182, 14609946, 12034711
Next: cell adhesion

49. Complex assembly
Reaction: uPAR (PLAUR) [plasma membrane] + alphaM/beta2 Integrin {active} [integral to membrane] -> uPAR/alphaM/beta2 Integrin {active} [integral to membrane]
Where:
  uPAR/alphaM/beta2 Integrin {active} = complex of alphaM Integrin (ITGAM), beta2 Integrin (ITGB2), uPAR (PLAUR)
PMID: 8621779, 10744708, 8703217
Next: step 50

50. Complex assembly
Reaction: Fibrinogen + uPAR/alphaM/beta2 Integrin {active} [integral to membrane] -> uPAR/alphaM/beta2 Integrin/Fibrinogen {active} [integral to membrane]
Where:
  uPAR/alphaM/beta2 Integrin/Fibrinogen {active} = complex of 2 Fibrinogen beta chain (FGB), 2 Fibrinogen gamma chain (FGG), alphaM Integrin (ITGAM), 2 Fibrinogen alpha chain (FGA), beta2 Integrin (ITGB2), uPAR (PLAUR)
PMID: 8621779, 10744708
Next: cell adhesion

51.
Reaction: uPAR (PLAUR) [plasma membrane] -> suPAR (PLAUR) [extracellular region]
Enzyme or catalyst: GPI-PLD1 (GPLD1) {active}
PMID: 10395292, 10854857
Next: step 52

52.
Reaction: suPAR (PLAUR) [extracellular region] -> uPAR-DII-DIII (PLAUR) [plasma membrane] + uPAR-DI (PLAUR) [extracellular region]
Enzyme or catalyst: chymotrypsin C (CTRC) {active}
PMID: 8612581

53.
Reaction: uPAR (PLAUR) [plasma membrane] -> uPAR-DII-DIII (PLAUR) [plasma membrane] + uPAR-DI (PLAUR) [extracellular region]
Enzyme or catalyst: Plasmin {active}
PMID: 19273908, 1381366, 16267271

54.
Reaction: uPAR (PLAUR) [plasma membrane] -> uPAR-DII-DIII (PLAUR) [plasma membrane] + uPAR-DI (PLAUR) [extracellular region]
Enzyme or catalyst: kallikrein 4 (KLK4) {active}
PMID: 16497155

55.
Reaction: uPAR (PLAUR) [plasma membrane] -> uPAR-DII-DIII (PLAUR) [plasma membrane] + uPAR-DI (PLAUR) [extracellular region]
Enzyme or catalyst: cathepsin G (CTSG) {active} [extracellular region]
PMID: 14688365, 17507651, 16267271, 10854857

56.
Reaction: uPAR (PLAUR) [plasma membrane] -> uPAR-DII-DIII (PLAUR) [plasma membrane] + uPAR-DI (PLAUR) [extracellular region]
Enzyme or catalyst: chymotrypsin C (CTRC) {active}
PMID: 1850423, 16267271, 14961171, 10854857

57.
Reaction: uPAR (PLAUR) [plasma membrane] -> uPAR-DII-DIII (PLAUR) [plasma membrane] + uPAR-DI (PLAUR) [extracellular region]
Enzyme or catalyst: neutrophil elastase (ELANE) {active}
PMID: 14688365, 16267271, 10854857

58.
Reaction: uPAR (PLAUR) [plasma membrane] -> uPAR-DII-DIII (PLAUR) [plasma membrane] + uPAR-DI (PLAUR) [extracellular region]
Enzyme or catalyst: MMP12 {active}
PMID: 12195704, 11342439

59.
Reaction: uPAR (PLAUR) [plasma membrane] -> uPAR-DII-DIII (PLAUR) [plasma membrane] + uPAR-DI (PLAUR) [extracellular region]
Enzyme or catalyst: uPA (PLAU) {active} [extracellular region]
PMID: 9030717, 1381366, 14961171, 10854857

60. Complex assembly
Reaction: uPAR (dimer) [plasma membrane] + uPA {active} [extracellular region] -> uPA/uPAR (dimer) {active} [plasma membrane]
Where:
  uPAR (dimer) = complex of 2 uPAR (PLAUR)
  uPA/uPAR (dimer) {active} = complex of uPA chain B (PLAU), uPA long chain A (PLAU), 2 uPAR (PLAUR)
PMID: 18056417, 14609946, 12034711
Next: step 61

61. Complex assembly
Reaction: Vitronectin (VTN) [extracellular region] + uPA/uPAR (dimer) {active} [plasma membrane] -> uPA/uPAR (dimer)/Vitronectin {active} [plasma membrane]
Where:
  uPA/uPAR (dimer)/Vitronectin {active} = complex of uPA chain B (PLAU), Vitronectin (VTN), uPA long chain A (PLAU), 2 uPAR (PLAUR)
PMID: 17548516, 9450554, 18056417, 7514182, 14609946, 12034711
Next: step 62, cell adhesion

62. Complex assembly
Reaction: PAI-1 (SERPINE1) + uPA/uPAR (dimer)/Vitronectin {active} [plasma membrane] -> PAI/Vitronectin + uPA/uPAR (dimer) {inactive} [plasma membrane]
Where:
  uPA/uPAR (dimer) {inactive} = complex of uPA chain B (PLAU), uPA long chain A (PLAU), PAI-1 (SERPINE1), uPAR(dimer)
PMID: 17344041, 17548516, 17355965, 12761227, 18056417, 8830783

63. Complex assembly
Reaction: uPAR-DII-DIII (PLAUR) [plasma membrane] + fMLP receptors [integral to membrane] -> uPAR-DII-DIII/fMLP receptors [integral to membrane]
Where:
  fMLP receptors = any of FPR2, FPR3, FPR1
  uPAR-DII-DIII/fMLP receptors = complex of fMLP receptors, uPAR-DII-DIII (PLAUR)
PMID: 15494526, 11818541, 15494432, 16267271
Next: chemotaxis

64. Complex assembly
Reaction: uPA (PLAU) [extracellular region] + alphav/beta3 Integrin {active} [integral to membrane] -> uPA/alphav/beta3 Integrin {active} [integral to membrane]
Where:
  uPA/alphav/beta3 Integrin {active} = complex of uPA (PLAU), beta3 Integrin (ITGB3), alphaV Integrin (ITGAV)
PMID: 16525582, 16033814
Next: cell migration

65. Complex assembly
Reaction: uPAR (dimer) [plasma membrane] + pro-uPA (PLAU) {inactive} [extracellular region] -> pro-uPA/uPAR (dimer) {active} [plasma membrane]
Where:
  pro-uPA/uPAR (dimer) {active} = complex of pro-uPA (PLAU), 2 uPAR (PLAUR)
PMID: 8695802, 10722842, 18056417, 7514182, 14609946, 12034711

66. Complex assembly
Reaction: uPA/uPAR/PAI-1 {inactive, form 2} [plasma membrane] -> uPA/PAI-1 {inactive} [early endosome] + uPAR (PLAUR) [early endosome]
Enzyme or catalyst: VLDLR
Where:
  uPA/uPAR/PAI-1 {inactive, form 2} = complex of uPA chain B (PLAU), uPA long chain A (PLAU), PAI1 (SERPINE1), uPAR (PLAUR)
PMID: 7657671, 2544876, 2166055, 8307187, 1315748, 2157592

67. Transport
Reaction: uPA/PAI-1 {inactive} [early endosome] -> uPA/PAI-1 {inactive} [lysosome]
PMID: 11359936, 19472211, 18056417, 1378833, 8830783, 2157592, 1848516

Genes (42): BCAR1, CRK, CTRC, CTSG, DOCK1, EGFR, ELANE, FGA, FGB, FGG, FN1, FPR1, FPR2, FPR3, GPLD1, HGF, ITGA3, ITGA5, ITGAM, ITGAV, ITGB1, ITGB2, ITGB3, ITGB5, KLK4, LRP1, MMP12, MMP13, MMP3, MMP9, NUCLEOLIN, PDGFD, PDGFRB, PLAU, PLAUR, PLG, RAC1, SERPINE1, SRC, TGFB1, VLDLR, VTN